Starch and Sucrose Metabolism in Saccharomyces cerevisiae S288C
Subsystem of iMM904, a genome-scale metabolic model of Saccharomyces cerevisiae S288C. It holds 2 reactions and 4 genes.

1. Endo 1 3 beta glucan glucohydrase (13BGH)
   1 3 beta D Glucan + H2O → D-Glucose  (cytosol)
   Genes: BGL2
   MetaNetX MNXR94686

2. Exo 1 3 beta glucan glucohydrase (13BGHe)
   1 3 beta D Glucan + H2O → D-Glucose  (extracellular space)
   Genes: SPR1 or EXG2 or EXG1
   MetaNetX MNXR94686